bisphenol A
Ctenopharyngodon idella, Comparative Toxicogenomics Database, MeSH C006780

Bisphenol A results in increased expression of mRNA:
- IL1B, NLRP3, PTENB (PMID 38246267)

Bisphenol A results in increased expression of protein:
- IL1B, NLRP3, PTENB (PMID 38246267)

Bisphenol A results in decreased expression of mRNA:
- PIK3C3 (PMID 38246267)

Bisphenol A results in decreased expression of protein:
- PIK3C3 (PMID 38246267)

Interactions in context:
- SF1670 inhibits the reaction [bisphenol A results in increased expression of IL1B mRNA] (PMID 38246267)
- SF1670 inhibits the reaction [bisphenol A results in increased expression of IL1B protein] (PMID 38246267)
- tannic acid inhibits the reaction [bisphenol A results in increased expression of IL1B mRNA] (PMID 38246267)
- tannic acid inhibits the reaction [bisphenol A results in increased expression of IL1B protein] (PMID 38246267)
- SF1670 inhibits the reaction [bisphenol A results in increased expression of NLRP3 mRNA] (PMID 38246267)
- SF1670 inhibits the reaction [bisphenol A results in increased expression of NLRP3 protein] (PMID 38246267)
- tannic acid inhibits the reaction [bisphenol A results in increased expression of NLRP3 mRNA] (PMID 38246267)
- tannic acid inhibits the reaction [bisphenol A results in increased expression of NLRP3 protein] (PMID 38246267)
- SF1670 inhibits the reaction [bisphenol A results in decreased expression of PIK3C3 mRNA] (PMID 38246267)
- SF1670 inhibits the reaction [bisphenol A results in decreased expression of PIK3C3 protein] (PMID 38246267)
- tannic acid inhibits the reaction [bisphenol A results in decreased expression of PIK3C3 mRNA] (PMID 38246267)
- tannic acid inhibits the reaction [bisphenol A results in decreased expression of PIK3C3 protein] (PMID 38246267)
- SF1670 inhibits the reaction [bisphenol A results in increased expression of PTENB mRNA] (PMID 38246267)
- SF1670 inhibits the reaction [bisphenol A results in increased expression of PTENB protein] (PMID 38246267)
- tannic acid inhibits the reaction [bisphenol A results in increased expression of PTENB mRNA] (PMID 38246267)
- tannic acid inhibits the reaction [bisphenol A results in increased expression of PTENB protein] (PMID 38246267)

Effects on cell and tissue processes:
- bisphenol A results in decreased antioxidant activity, in Liver, Hepatocytes, Cell Line (PMID 38246267)
- tannic acid inhibits the reaction [bisphenol A results in decreased antioxidant activity], in Liver, Hepatocytes, Cell Line (PMID 38246267)
- bisphenol A results in increased negative regulation of catalase activity, in Liver, Hepatocytes, Cell Line (PMID 38246267)
- tannic acid inhibits the reaction [bisphenol A results in increased negative regulation of catalase activity], in Liver, Hepatocytes, Cell Line (PMID 38246267)
- bisphenol A results in increased negative regulation of cell population proliferation, in Liver, Hepatocytes, Cell Line (PMID 38246267)
- tannic acid inhibits the reaction [bisphenol A results in increased negative regulation of cell population proliferation], in Liver, Hepatocytes, Cell Line (PMID 38246267)
- bisphenol A results in increased negative regulation of glutathione biosynthetic process, in Liver, Hepatocytes, Cell Line (PMID 38246267)
- tannic acid inhibits the reaction [bisphenol A results in increased negative regulation of glutathione biosynthetic process], in Liver, Hepatocytes, Cell Line (PMID 38246267)
- bisphenol A results in increased negative regulation of superoxide dismutase activity, in Liver, Hepatocytes, Cell Line (PMID 38246267)
- tannic acid inhibits the reaction [bisphenol A results in increased negative regulation of superoxide dismutase activity], in Liver, Hepatocytes, Cell Line (PMID 38246267)
- bisphenol A results in increased positive regulation of hydrogen peroxide biosynthetic process, in Liver, Hepatocytes, Cell Line (PMID 38246267)
- tannic acid inhibits the reaction [bisphenol A results in increased positive regulation of hydrogen peroxide biosynthetic process], in Liver, Hepatocytes, Cell Line (PMID 38246267)
- bisphenol A results in increased positive regulation of pyroptosis, in Liver, Hepatocytes, Cell Line (PMID 38246267)
- tannic acid inhibits the reaction [bisphenol A results in increased positive regulation of pyroptosis], in Liver, Hepatocytes, Cell Line (PMID 38246267)
- bisphenol A results in increased positive regulation of reactive oxygen species biosynthetic process, in Liver, Hepatocytes, Cell Line (PMID 38246267)
- tannic acid inhibits the reaction [bisphenol A results in increased positive regulation of reactive oxygen species biosynthetic process], in Liver, Hepatocytes, Cell Line (PMID 38246267)
